SO3627 regulon
Shewanella oneidensis MR-1, RegPrecise 3

Regulator family: TetR
Regulator locus tag: SO_3627
Regulog: SO3627 - Shewanellaceae
Regulator type: Transcription factor
Regulation mode: repressor
Size: 5 genes in 2 operons
Method: comparative genomics reconstruction; positions are relative to the first gene's start codon

Regulated operons:
Operon SO3627
  Site: TTTTTGAGTTGTATCTCAAGAA at -99 (score 6.9)
  SO3627 (SO_3627): Transcriptional regulator, TetR family
Operon SO3624-SO_3623-SO3622-SO3621
  Site: TTCTTGAGaTACAaCTCAAAAA at -1477 (score 6.9)
  SO3624 (SO_3624): Flavocytochrome c flavin subunit
  SO_3623: Flavocytochrome c heme subunit
  SO3622 (SO_3622): conserved domain protein
  SO3621 (SO_3621): conserved hypothetical protein lipoprotein
